Reaction: NADH + H(+) + O2 + trans-but-2-ene = trans-2R,3R-epoxybutane + NAD(+) + H2O
Mass and charge balanced.
Compounds:
- NADH (MNXM10; chebi:57945), C21H27N7O14P2, charge -2, SMILES NC(=O)C1=CN([C@@H]2O[C@H](COP(=O)([O-])OP(=O)([O-])OC[C@H]3O[C@@H](N4C=NC5=C4N=CN=C5N)[C@H](O)[C@@H]3O)[C@@H](O)[C@H]2O)C=CC1
- H(+) (MNXM1; mnx:PROTON), H, charge 1, SMILES [H+]
- O2 (MNXM735438; chebi:15379), O2, charge 0, SMILES O=O
- trans-but-2-ene (MNXM736296; chebi:48365), C4H8, charge 0, SMILES C/C=C/C
- trans-2R,3R-epoxybutane (MNXM169277; metacycM:CPD-19064), C4H8O, charge 0, SMILES C[C@H]1O[C@@H]1C
- NAD(+) (MNXM8; chebi:57540), C21H26N7O14P2, charge -1, SMILES NC(=O)C1=CC=C[N+]([C@@H]2O[C@H](COP(=O)([O-])OP(=O)([O-])OC[C@H]3O[C@@H](N4C=NC5=C4N=CN=C5N)[C@H](O)[C@@H]3O)[C@@H](O)[C@H]2O)=C1
- H2O (WATER; mnx:WATER), H2O, charge 0, SMILES [H]O[H]

The same reaction in each source database:
- MetaCyc: trans-2-butene + dioxygen + NADH + H+ = trans-2R,3R-epoxybutane + H2O + NAD+
- ModelSEED: NADH + O2 + H+ + E-but-2-ene = H2O + NAD + E-2R,3R-epoxybutane

Names: alkene monooxygenase
EC numbers: 1.14.13.69 (alkene monooxygenase)
Source identifiers: MetaCyc RXN-17624, ModelSEED rxn42852
MetaNetX MNXR121043
